NOS3 (nitric oxide synthase 3 (endothelial cell))
Signalling relations curated in SPIKE. Organism: Homo sapiens.

Upstream: AKT1 activates (+) NOS3 by phosphorylation [Kolluru 2010, PMID 20363286] [Ferdinandy 2007, PMID 18048761] [Du 2001, PMID 11696579]
Upstream: TP53 inhibits (-) NOS3 by transcription regulation. Automated transfer [Riley 2008, PMID 18431400]
Upstream: FOXO1 regulates (effect not stated) NOS3 by transcription regulation [Potente 2005, PMID 16100571]
Upstream: HIF1A/ARNT regulates (effect not stated) NOS3 by transcription regulation [Coulet 2003, PMID 12963737]
Upstream: SP1 activates (+) NOS3 by transcription regulation [Zhang 1995, PMID 7541039]
Upstream: FOXO3 inhibits (-) NOS3 by transcription regulation [Potente 2005, PMID 16100571]